bisphenol A (part 2 of 5)
Gallus gallus, Comparative Toxicogenomics Database, MeSH C006780

- bisphenol A affects the reaction [Dietary Fats results in increased expression of CPT1A mRNA] (PMID 33010594)
- [bisphenol A co-treated with Dietary Fats] affects the expression of CREB1 mRNA (PMID 33010594)
- 2-(4-morpholinyl)-8-phenyl-4H-1-benzopyran-4-one promotes the reaction [[bisphenol A co-treated with Selenium deficiency] results in increased expression of CYCS mRNA] (PMID 37012668)
- 2-(4-morpholinyl)-8-phenyl-4H-1-benzopyran-4-one promotes the reaction [[bisphenol A co-treated with Selenium deficiency] results in increased expression of CYCS protein] (PMID 37012668)
- 3-methyladenine promotes the reaction [[bisphenol A co-treated with Sodium Selenite deficiency] results in increased expression of CYCS mRNA] (PMID 37683847)
- 3-methyladenine promotes the reaction [[bisphenol A co-treated with Sodium Selenite deficiency] results in increased expression of CYCS protein] (PMID 37683847)
- Acetylcysteine inhibits the reaction [[bisphenol A co-treated with Selenium deficiency] results in increased expression of CYCS mRNA] (PMID 37012668)
- Acetylcysteine inhibits the reaction [[bisphenol A co-treated with Selenium deficiency] results in increased expression of CYCS protein] (PMID 37012668)
- [bisphenol A co-treated with Selenium deficiency] results in decreased expression of CYCS mRNA (PMID 37683847)
- [bisphenol A co-treated with Selenium deficiency] results in increased expression of CYCS mRNA (PMID 37012668)
- [bisphenol A co-treated with Selenium deficiency] results in increased expression of CYCS protein (PMID 37012668, 37683847)
- [bisphenol A co-treated with Sodium Selenite deficiency] results in increased expression of CYCS mRNA (PMID 37683847)
- [bisphenol A co-treated with Sodium Selenite deficiency] results in increased expression of CYCS protein (PMID 37683847)
- Eucalyptol inhibits the reaction [bisphenol A results in increased expression of CYCS mRNA] (PMID 35483150)
- Eucalyptol inhibits the reaction [bisphenol A results in increased expression of CYCS protein] (PMID 35483150)
- MIR215 affects the reaction [[bisphenol A co-treated with Selenium deficiency] results in increased expression of CYCS mRNA] (PMID 37012668)
- MIR215 affects the reaction [[bisphenol A co-treated with Selenium deficiency] results in increased expression of CYCS protein] (PMID 37012668)
- MitoTEMPO inhibits the reaction [[bisphenol A co-treated with Sodium Selenite deficiency] results in increased expression of CYCS mRNA] (PMID 37683847)
- MitoTEMPO inhibits the reaction [[bisphenol A co-treated with Sodium Selenite deficiency] results in increased expression of CYCS protein] (PMID 37683847)
- Sirolimus inhibits the reaction [[bisphenol A co-treated with Sodium Selenite deficiency] results in increased expression of CYCS mRNA] (PMID 37683847)
- Sirolimus inhibits the reaction [[bisphenol A co-treated with Sodium Selenite deficiency] results in increased expression of CYCS protein] (PMID 37683847)
- bisphenol A promotes the reaction [Selenium deficiency results in increased expression of CYLD mRNA] (PMID 35461921)
- Selenium deficiency promotes the reaction [bisphenol A results in increased expression of CYLD mRNA] (PMID 35461921)
- Acetylcysteine inhibits the reaction [bisphenol A promotes the reaction [Selenium deficiency results in increased expression of DDIT3 protein]] (PMID 39095152)
- Acetylcysteine inhibits the reaction [Selenium deficiency promotes the reaction [bisphenol A results in increased expression of DDIT3 protein]] (PMID 39095152)
- belnacasan affects the reaction [bisphenol A promotes the reaction [Selenium deficiency results in increased expression of DDIT3 protein]] (PMID 39095152)
- belnacasan affects the reaction [Selenium deficiency promotes the reaction [bisphenol A results in increased expression of DDIT3 protein]] (PMID 39095152)
- bisphenol A promotes the reaction [Selenium deficiency results in increased expression of DDIT3 mRNA] (PMID 35461921)
- bisphenol A promotes the reaction [Selenium deficiency results in increased expression of DDIT3 protein] (PMID 35461921)
- Selenium deficiency promotes the reaction [bisphenol A results in increased expression of DDIT3 mRNA] (PMID 35461921)
- Selenium deficiency promotes the reaction [bisphenol A results in increased expression of DDIT3 protein] (PMID 35461921, 39095152)
- ursodoxicoltaurine inhibits the reaction [bisphenol A promotes the reaction [Selenium deficiency results in increased expression of DDIT3 protein]] (PMID 39095152)
- ursodoxicoltaurine inhibits the reaction [Selenium deficiency promotes the reaction [bisphenol A results in increased expression of DDIT3 protein]] (PMID 39095152)
- [bisphenol A co-treated with Selenium deficiency] results in decreased expression of DIO1 mRNA (PMID 37012668)
- bisphenol A promotes the reaction [Selenium deficiency results in decreased expression of DIO1 mRNA] (PMID 35830335)
- Selenium deficiency promotes the reaction [bisphenol A results in decreased expression of DIO1 mRNA] (PMID 35830335)
- [bisphenol A co-treated with Selenium deficiency] results in decreased expression of DIO2 mRNA (PMID 37012668)
- bisphenol A promotes the reaction [Selenium deficiency results in decreased expression of DIO2 mRNA] (PMID 35830335)
- Selenium deficiency promotes the reaction [bisphenol A results in decreased expression of DIO2 mRNA] (PMID 35830335)
- bisphenol A promotes the reaction [Selenium deficiency results in decreased expression of DIO3 mRNA] (PMID 35830335)
- Selenium deficiency promotes the reaction [bisphenol A results in decreased expression of DIO3 mRNA] (PMID 35830335)
- 2-(4-morpholinyl)-8-phenyl-4H-1-benzopyran-4-one promotes the reaction [[bisphenol A co-treated with Selenium deficiency] results in increased expression of DNM1L mRNA] (PMID 37012668)
- 2-(4-morpholinyl)-8-phenyl-4H-1-benzopyran-4-one promotes the reaction [[bisphenol A co-treated with Selenium deficiency] results in increased expression of DNM1L protein] (PMID 37012668)
- Acetylcysteine inhibits the reaction [[bisphenol A co-treated with Selenium deficiency] results in increased expression of DNM1L mRNA] (PMID 37012668)
- Acetylcysteine inhibits the reaction [[bisphenol A co-treated with Selenium deficiency] results in increased expression of DNM1L protein] (PMID 37012668)
- [bisphenol A co-treated with Selenium deficiency] results in increased expression of DNM1L mRNA (PMID 37012668)
- [bisphenol A co-treated with Selenium deficiency] results in increased expression of DNM1L protein (PMID 37012668)
- MIR215 affects the reaction [[bisphenol A co-treated with Selenium deficiency] results in increased expression of DNM1L mRNA] (PMID 37012668)
- MIR215 affects the reaction [[bisphenol A co-treated with Selenium deficiency] results in increased expression of DNM1L protein] (PMID 37012668)
- [bisphenol A co-treated with Selenium deficiency] results in increased expression of DRP1 mRNA (PMID 37683847)
- [bisphenol A co-treated with Selenium deficiency] results in increased expression of DRP1 protein (PMID 37683847)
- [bisphenol A co-treated with Sodium Selenite deficiency] results in increased expression of DRP1 mRNA (PMID 37683847)
- [bisphenol A co-treated with Sodium Selenite deficiency] results in increased expression of DRP1 protein (PMID 37683847)
- MitoTEMPO inhibits the reaction [[bisphenol A co-treated with Sodium Selenite deficiency] results in increased expression of DRP1 protein] (PMID 37683847)
- bisphenol A promotes the reaction [Selenium deficiency results in increased expression of EIF2A mRNA] (PMID 35461921)
- Selenium deficiency promotes the reaction [bisphenol A results in increased expression of EIF2A mRNA] (PMID 35461921)
- Acetylcysteine inhibits the reaction [bisphenol A promotes the reaction [Selenium deficiency results in increased expression of EIF2AK3 mRNA]] (PMID 39095152)
- Acetylcysteine inhibits the reaction [Selenium deficiency promotes the reaction [bisphenol A results in increased expression of EIF2AK3 mRNA]] (PMID 39095152)
- Acetylcysteine inhibits the reaction [Selenium deficiency promotes the reaction [bisphenol A results in increased expression of EIF2AK3 protein]] (PMID 39095152)
- [bisphenol A co-treated with Selenium deficiency] results in increased expression of EIF2AK3 protein (PMID 39095152)
- bisphenol A promotes the reaction [Selenium deficiency results in increased expression of EIF2AK3 mRNA] (PMID 35461921, 39095152)
- bisphenol A promotes the reaction [Selenium deficiency results in increased expression of EIF2AK3 protein] (PMID 35461921)
- Selenium deficiency promotes the reaction [bisphenol A results in increased expression of EIF2AK3 mRNA] (PMID 35461921, 39095152)
- Selenium deficiency promotes the reaction [bisphenol A results in increased expression of EIF2AK3 protein] (PMID 35461921, 39095152)
- ursodoxicoltaurine inhibits the reaction [bisphenol A promotes the reaction [Selenium deficiency results in increased expression of EIF2AK3 mRNA]] (PMID 39095152)
- ursodoxicoltaurine inhibits the reaction [Selenium deficiency promotes the reaction [bisphenol A results in increased expression of EIF2AK3 mRNA]] (PMID 39095152)
- ursodoxicoltaurine inhibits the reaction [Selenium deficiency promotes the reaction [bisphenol A results in increased expression of EIF2AK3 protein]] (PMID 39095152)
- Acetylcysteine inhibits the reaction [[bisphenol A co-treated with Selenium deficiency] results in increased expression of EIF2S1 mRNA] (PMID 39095152)
- Acetylcysteine inhibits the reaction [Selenium deficiency promotes the reaction [bisphenol A results in increased expression of EIF2S1 protein]] (PMID 39095152)
- belnacasan affects the reaction [[bisphenol A co-treated with Selenium deficiency] results in increased expression of EIF2S1 mRNA] (PMID 39095152)
- [bisphenol A co-treated with Selenium deficiency] results in increased expression of EIF2S1 mRNA (PMID 39095152)
- bisphenol A promotes the reaction [Selenium deficiency results in increased expression of EIF2S1 mRNA] (PMID 39095152)
- bisphenol A promotes the reaction [Selenium deficiency results in increased expression of EIF2S1 protein] (PMID 39095152)
- Selenium deficiency promotes the reaction [bisphenol A results in increased expression of EIF2S1 mRNA] (PMID 39095152)
- Selenium deficiency promotes the reaction [bisphenol A results in increased expression of EIF2S1 protein] (PMID 39095152)
- ursodoxicoltaurine inhibits the reaction [[bisphenol A co-treated with Selenium deficiency] results in increased expression of EIF2S1 mRNA] (PMID 39095152)
- ursodoxicoltaurine inhibits the reaction [bisphenol A promotes the reaction [Selenium deficiency results in increased expression of EIF2S1 protein]] (PMID 39095152)
- ursodoxicoltaurine inhibits the reaction [Selenium deficiency promotes the reaction [bisphenol A results in increased expression of EIF2S1 protein]] (PMID 39095152)
- Acetylcysteine affects the reaction [[bisphenol A co-treated with Selenium deficiency] results in increased expression of ERN1 protein] (PMID 39095152)
- Acetylcysteine inhibits the reaction [bisphenol A promotes the reaction [Selenium deficiency results in increased expression of ERN1 mRNA]] (PMID 39095152)
- Acetylcysteine inhibits the reaction [Selenium deficiency promotes the reaction [bisphenol A results in increased expression of ERN1 mRNA]] (PMID 39095152)
- belnacasan inhibits the reaction [[bisphenol A co-treated with Selenium deficiency] results in increased expression of ERN1 protein] (PMID 39095152)
- [bisphenol A co-treated with Selenium deficiency] results in increased expression of ERN1 protein (PMID 39095152)
- bisphenol A promotes the reaction [Selenium deficiency results in increased expression of ERN1 mRNA] (PMID 35461921, 39095152)
- bisphenol A promotes the reaction [Selenium deficiency results in increased expression of ERN1 protein] (PMID 35461921, 39095152)
- Selenium deficiency promotes the reaction [bisphenol A results in increased expression of ERN1 mRNA] (PMID 35461921, 39095152)
- Selenium deficiency promotes the reaction [bisphenol A results in increased expression of ERN1 protein] (PMID 35461921, 39095152)
- ursodoxicoltaurine inhibits the reaction [[bisphenol A co-treated with Selenium deficiency] results in increased expression of ERN1 protein] (PMID 39095152)
- ursodoxicoltaurine inhibits the reaction [bisphenol A promotes the reaction [Selenium deficiency results in increased expression of ERN1 mRNA]] (PMID 39095152)
- ursodoxicoltaurine inhibits the reaction [Selenium deficiency promotes the reaction [bisphenol A results in increased expression of ERN1 mRNA]] (PMID 39095152)
- 4,4',4''-(4-propyl-((1)H)-pyrazole-1,3,5-triyl) tris-phenol inhibits the reaction [bisphenol A results in decreased expression of ESR1 mRNA] (PMID 34363818)
- bisphenol A binds to and results in increased activity of ESR1 protein (PMID 33049310)
- [Dietary Fats co-treated with bisphenol A] results in increased expression of ESR1 mRNA (PMID 33010594)
- [Dietary Fats co-treated with bisphenol A] results in increased expression of ESR1 protein (PMID 33010594)
- Genistein inhibits the reaction [bisphenol A results in decreased expression of ESR1 mRNA] (PMID 34363818)
- Fulvestrant inhibits the reaction [bisphenol A results in increased expression of ESR2 mRNA] (PMID 29113915)
- Fulvestrant inhibits the reaction [bisphenol A results in increased expression of ESR2 protein] (PMID 29113915)
- bisphenol A promotes the reaction [Selenium deficiency results in increased expression of FADD mRNA] (PMID 35461921)
- Selenium deficiency promotes the reaction [bisphenol A results in increased expression of FADD mRNA] (PMID 35461921)
- [4-(6-bromo-1,3-benzodioxol-5-yl)-3a,4,5,9b-3H-cyclopenta(c)quinoline co-treated with bisphenol A] results in increased expression of FASN mRNA (PMID 37454720)
- [Dietary Fats co-treated with bisphenol A] results in increased expression of FASN mRNA (PMID 33010594)
- [bisphenol A co-treated with Selenium deficiency] results in increased expression of FIS1 mRNA (PMID 37683847)
- [bisphenol A co-treated with Sodium Selenite deficiency] results in increased expression of FIS1 mRNA (PMID 37683847)
- [bisphenol A co-treated with Sodium Selenite deficiency] results in increased expression of FIS1 protein (PMID 37683847)
- MitoTEMPO inhibits the reaction [[bisphenol A co-treated with Sodium Selenite deficiency] results in increased expression of FIS1 protein] (PMID 37683847)
- 4-(6-bromo-1,3-benzodioxol-5-yl)-3a,4,5,9b-3H-cyclopenta(c)quinoline inhibits the reaction [bisphenol A results in increased expression of FTH1 mRNA] (PMID 37454720)
- Acetylcysteine inhibits the reaction [bisphenol A promotes the reaction [Selenium deficiency results in decreased expression of FTH1 protein]] (PMID 39095152)
- Acetylcysteine inhibits the reaction [Selenium deficiency promotes the reaction [bisphenol A results in decreased expression of FTH1 protein]] (PMID 39095152)
- bisphenol A promotes the reaction [Selenium deficiency results in decreased expression of FTH1 mRNA] (PMID 39095152)
- bisphenol A promotes the reaction [Selenium deficiency results in decreased expression of FTH1 protein] (PMID 39095152)
- Selenium deficiency promotes the reaction [bisphenol A results in decreased expression of FTH1 mRNA] (PMID 39095152)
- Selenium deficiency promotes the reaction [bisphenol A results in decreased expression of FTH1 protein] (PMID 39095152)
- ursodoxicoltaurine inhibits the reaction [bisphenol A promotes the reaction [Selenium deficiency results in decreased expression of FTH1 protein]] (PMID 39095152)
- ursodoxicoltaurine inhibits the reaction [Selenium deficiency promotes the reaction [bisphenol A results in decreased expression of FTH1 protein]] (PMID 39095152)
- 4-(6-bromo-1,3-benzodioxol-5-yl)-3a,4,5,9b-3H-cyclopenta(c)quinoline inhibits the reaction [bisphenol A results in increased expression of GPER mRNA] (PMID 37454720)
- 4-(6-bromo-1,3-benzodioxol-5-yl)-3a,4,5,9b-3H-cyclopenta(c)quinoline inhibits the reaction [bisphenol A results in increased expression of GPER protein] (PMID 37454720)
- bisphenol A promotes the reaction [Selenium deficiency results in decreased expression of GPX1 mRNA] (PMID 35830335)
- Genistein inhibits the reaction [bisphenol A results in decreased expression of GPX1 mRNA] (PMID 34363818)
- Selenium deficiency promotes the reaction [bisphenol A results in decreased activity of GPX1 protein] (PMID 35616291)
- Selenium deficiency promotes the reaction [bisphenol A results in decreased expression of GPX1 mRNA] (PMID 35830335)
- bisphenol A promotes the reaction [Selenium deficiency results in decreased expression of GPX2 mRNA] (PMID 35830335)
- Selenium deficiency promotes the reaction [bisphenol A results in decreased expression of GPX2 mRNA] (PMID 35830335)
- bisphenol A promotes the reaction [Selenium deficiency results in decreased expression of GPX3 mRNA] (PMID 35830335)
- Selenium deficiency promotes the reaction [bisphenol A results in decreased expression of GPX3 mRNA] (PMID 35830335)
- [4-(6-bromo-1,3-benzodioxol-5-yl)-3a,4,5,9b-3H-cyclopenta(c)quinoline co-treated with bisphenol A] results in decreased expression of GPX4 protein (PMID 37454720)
- 4-(6-bromo-1,3-benzodioxol-5-yl)-3a,4,5,9b-3H-cyclopenta(c)quinoline inhibits the reaction [bisphenol A results in decreased expression of GPX4 mRNA] (PMID 37454720)
- Acetylcysteine inhibits the reaction [bisphenol A promotes the reaction [Selenium deficiency results in decreased expression of GPX4 protein]] (PMID 39095152)
- Acetylcysteine inhibits the reaction [Selenium deficiency promotes the reaction [bisphenol A results in decreased expression of GPX4 protein]] (PMID 39095152)
- bisphenol A promotes the reaction [Selenium deficiency results in decreased expression of GPX4 mRNA] (PMID 35830335, 39095152)
- bisphenol A promotes the reaction [Selenium deficiency results in decreased expression of GPX4 protein] (PMID 39095152)
- Selenium deficiency promotes the reaction [bisphenol A results in decreased expression of GPX4 mRNA] (PMID 35830335, 39095152)
- Selenium deficiency promotes the reaction [bisphenol A results in decreased expression of GPX4 protein] (PMID 39095152)
- ursodoxicoltaurine inhibits the reaction [bisphenol A promotes the reaction [Selenium deficiency results in decreased expression of GPX4 protein]] (PMID 39095152)
- ursodoxicoltaurine inhibits the reaction [Selenium deficiency promotes the reaction [bisphenol A results in decreased expression of GPX4 protein]] (PMID 39095152)
- Acetylcysteine inhibits the reaction [bisphenol A promotes the reaction [Selenium deficiency results in increased expression of GSDMD protein]] (PMID 39095152)
- Acetylcysteine inhibits the reaction [Selenium deficiency promotes the reaction [bisphenol A results in increased expression of GSDMD protein]] (PMID 39095152)
- belnacasan inhibits the reaction [bisphenol A promotes the reaction [Selenium deficiency results in increased expression of GSDMD protein]] (PMID 39095152)
- belnacasan inhibits the reaction [Selenium deficiency promotes the reaction [bisphenol A results in increased expression of GSDMD protein]] (PMID 39095152)
- [bisphenol A co-treated with Selenium deficiency] results in increased expression of GSDMD protein (PMID 39095152)
- bisphenol A promotes the reaction [Selenium deficiency results in increased expression of GSDMD protein] (PMID 39095152)
- Selenium deficiency promotes the reaction [bisphenol A results in increased expression of GSDMD protein] (PMID 39095152)
- Sodium Selenite deficiency promotes the reaction [bisphenol A results in increased expression of GSDMD protein] (PMID 38626692)
- ursodoxicoltaurine inhibits the reaction [bisphenol A promotes the reaction [Selenium deficiency results in increased expression of GSDMD protein]] (PMID 39095152)
- ursodoxicoltaurine inhibits the reaction [Selenium deficiency promotes the reaction [bisphenol A results in increased expression of GSDMD protein]] (PMID 39095152)
- 4,4',4''-(4-propyl-((1)H)-pyrazole-1,3,5-triyl) tris-phenol inhibits the reaction [bisphenol A results in decreased expression of HMOX1 mRNA] (PMID 34363818)
- Acetylcysteine inhibits the reaction [bisphenol A affects the reaction [Selenium deficiency results in decreased expression of HMOX1 protein]] (PMID 39095152)
- Acetylcysteine inhibits the reaction [bisphenol A results in decreased expression of HMOX1 mRNA] (PMID 34363818)
- Acetylcysteine inhibits the reaction [Selenium deficiency affects the reaction [bisphenol A results in decreased expression of HMOX1 protein]] (PMID 39095152)
- bisphenol A inhibits the reaction [Selenium deficiency results in decreased expression of HMOX1 protein] (PMID 39095152)
- bisphenol A promotes the reaction [Selenium deficiency results in decreased expression of HMOX1 mRNA] (PMID 39095152)
- Genistein inhibits the reaction [bisphenol A results in decreased expression of HMOX1 mRNA] (PMID 34363818)
- Selenium deficiency affects the reaction [bisphenol A results in decreased expression of HMOX1 protein] (PMID 39095152)
- Selenium deficiency promotes the reaction [bisphenol A results in decreased expression of HMOX1 mRNA] (PMID 39095152)
- ursodoxicoltaurine affects the reaction [bisphenol A affects the reaction [Selenium deficiency results in decreased expression of HMOX1 protein]] (PMID 39095152)
- ursodoxicoltaurine affects the reaction [Selenium deficiency affects the reaction [bisphenol A results in decreased expression of HMOX1 protein]] (PMID 39095152)
- bisphenol A promotes the reaction [Selenium deficiency results in increased expression of HSP90AA1 mRNA] (PMID 37422542)
- bisphenol A promotes the reaction [Selenium deficiency results in increased expression of HSP90AA1 protein] (PMID 37422542)
- Acetylcysteine inhibits the reaction [[bisphenol A co-treated with Selenium deficiency] results in increased expression of HSPA5 protein] (PMID 39095152)
- Acetylcysteine inhibits the reaction [bisphenol A promotes the reaction [Selenium deficiency results in increased expression of HSPA5 mRNA]] (PMID 39095152)
- Acetylcysteine inhibits the reaction [Selenium deficiency promotes the reaction [bisphenol A results in increased expression of HSPA5 mRNA]] (PMID 39095152)
- belnacasan affects the reaction [[bisphenol A co-treated with Selenium deficiency] results in increased expression of HSPA5 protein] (PMID 39095152)
- belnacasan affects the reaction [bisphenol A promotes the reaction [Selenium deficiency results in increased expression of HSPA5 mRNA]] (PMID 39095152)
- belnacasan affects the reaction [Selenium deficiency promotes the reaction [bisphenol A results in increased expression of HSPA5 mRNA]] (PMID 39095152)
- [bisphenol A co-treated with Selenium deficiency] results in increased expression of HSPA5 protein (PMID 39095152)
- bisphenol A promotes the reaction [Selenium deficiency results in increased expression of HSPA5 mRNA] (PMID 35461921, 39095152)
- bisphenol A promotes the reaction [Selenium deficiency results in increased expression of HSPA5 protein] (PMID 35461921, 39095152)
- Selenium deficiency promotes the reaction [bisphenol A results in increased expression of HSPA5 mRNA] (PMID 35461921, 39095152)
- Selenium deficiency promotes the reaction [bisphenol A results in increased expression of HSPA5 protein] (PMID 35461921, 39095152)
- ursodoxicoltaurine inhibits the reaction [[bisphenol A co-treated with Selenium deficiency] results in increased expression of HSPA5 protein] (PMID 39095152)
- ursodoxicoltaurine inhibits the reaction [bisphenol A promotes the reaction [Selenium deficiency results in increased expression of HSPA5 mRNA]] (PMID 39095152)
- ursodoxicoltaurine inhibits the reaction [Selenium deficiency promotes the reaction [bisphenol A results in increased expression of HSPA5 mRNA]] (PMID 39095152)
- bisphenol A promotes the reaction [Selenium deficiency results in increased expression of HSPD1 mRNA] (PMID 37422542)
- bisphenol A promotes the reaction [Selenium deficiency results in increased expression of HSPD1 protein] (PMID 37422542)
- 4-(6-bromo-1,3-benzodioxol-5-yl)-3a,4,5,9b-3H-cyclopenta(c)quinoline inhibits the reaction [bisphenol A results in increased expression of IL18 mRNA] (PMID 37454720)
- 4-(6-bromo-1,3-benzodioxol-5-yl)-3a,4,5,9b-3H-cyclopenta(c)quinoline inhibits the reaction [bisphenol A results in increased expression of IL18 protein] (PMID 37454720)
- Acetylcysteine inhibits the reaction [bisphenol A promotes the reaction [Selenium deficiency results in increased expression of IL18 mRNA]] (PMID 39095152)
- Acetylcysteine inhibits the reaction [bisphenol A promotes the reaction [Selenium deficiency results in increased expression of IL18 protein]] (PMID 39095152)
- Acetylcysteine inhibits the reaction [Selenium deficiency promotes the reaction [bisphenol A results in increased expression of IL18 mRNA]] (PMID 39095152)
- Acetylcysteine inhibits the reaction [Selenium deficiency promotes the reaction [bisphenol A results in increased expression of IL18 protein]] (PMID 39095152)
- belnacasan inhibits the reaction [bisphenol A promotes the reaction [Selenium deficiency results in increased expression of IL18 mRNA]] (PMID 39095152)
- belnacasan inhibits the reaction [bisphenol A promotes the reaction [Selenium deficiency results in increased expression of IL18 protein]] (PMID 39095152)
- belnacasan inhibits the reaction [Selenium deficiency promotes the reaction [bisphenol A results in increased expression of IL18 mRNA]] (PMID 39095152)
